Possible Homo sapiens genes, matched automatically to the figure's text: CHROMR, DCT, RANBP2, TRP-AGG2-6, PRSS1, TRP-AGG2-5, TRPC1, TYRP1

Caption: Melanogenesis pathway
Paper: Interaction of various types of bisphenols with enzymes involved in melanin synthesis. Harinishree Venkatesan, et al. 2022;14(1):19-24. PMC8493046, F2
Pathway figure: Interaction of various types of bisphenols with enzymes involved in melanin synthesis
